Organism: Homo sapiens
Type: enzyme
EC: 5.3.4.1
Location: Secreted (Potential)
General function: Involved in glutathione peroxidase activity
Specific function: It protects esophageal epithelia from hydrogen peroxide-induced oxidative stress. It suppresses acidic bile acid-induced reactive oxigen species (ROS) and protects against oxidative DNA damage and double-strand breaks.
Domains: GSHPx (PF00255)

Reactions
reaction R00274 (experimental data)
reaction R07034 (experimental data)
reaction R07035 (experimental data)

Associated metabolites
Glutathione (PMID 17588737); 5(S)-Hydroperoxyeicosatetraenoic acid; Selenium; Water; Hydrogen peroxide; Oxidized glutathione; 15-HETE; 15(S)-HPETE; 5-HETE; 5-HPETE

Pathways
Arachidonic acid metabolism (map00590); Glutathione metabolism (map00480)

Gene Ontology
Biological process: response to oxidative stress
Cellular component: extracellular region
Function: antioxidant activity; peroxidase activity; glutathione peroxidase activity
Molecular function: glutathione peroxidase activity
Process: metabolic process; oxidation reduction; response to stimulus; response to stress; response to oxidative stress

References
PMID 14702039, PMID 15489334, PMID 16710414, PMID 12975309

Protein: Glutathione peroxidase 7 (gene GPX7, UniProt Q96SL4, HMDBP00809, locus 1p32); also called CL683, GPx-7, GSHPx-7